Biosynthetic pathway of selected lignans in different plant species
Lignans of Sesame (Sesamum indicum L.): A Comprehensive Review. Mebeaselassie Andargie, et al. Molecules. 2021 Feb;26(4):883. PMC7914952, F10

Biosynthetic pathway of selected lignans in different plant species. 1 = laccase, 2 = dirigent protein, 3 = CYP81Q3 in S. alatum [], 4 = PLR1 in L. perenne [], 5 = SDH in F. intermedia [], 6 = CYP719A23 in P. hexandrum [], 7–12 = OMT3, CYP71Cu1, OMT1, 2-ODD, CYP71BE54 and CYP82D61 in P. hexandrum, 13–14 = DOP6H, βP6OMT in L. flavum. Identified and postulated conversions are represented by solid and broken lines, respectively. Two arrows indicate several consecutive steps.
